Organism: Sus scrofa
Source: miRTarBase
Content: experimentally tested microRNA to target interactions; genes are those of the organism named

Repressed targets with strong evidence (1):
- FOS (Fos proto-oncogene, AP-1 transcription factor subunit): Luciferase reporter assay, Northern blot, qRT-PCR; PMID 27474500

microRNA: ssc-miR-221-3p
